MNXR172959: isocitrate dehydrogenase (NADP(+))

Reaction: Enzyme-NADPH complex = IDH1 + NADPH
Not balanced or not checked.
EC numbers: 1.1.1.42 (isocitrate dehydrogenase (NADP(+)))

The same reaction in each source database:
- SABIO-RK 15191: NADPH + IDH1 = Enzyme-NADPH complex
